cellcycle.1 (part 1 of 2)
published molecular map. Organism: Homo sapiens.

RB-E2F molecular interactions map RB-E2F is detailed and manually curated comprehensive map of molecular interactions of the cell cycle in the context of the retinoblastoma protein (RB/RB1). Deregulations and/or mutations in cell cycle players in general and in the RB pathway in particular are observed in most human cancers. The RB-E2F map contains 78 proteins, 176 genes, 99 protein complexes,165 chemical reactions and based on 350 publications. The map has modular organization and composed of 17 interconnected functional modules. ======== References ========

Interactions:
1. E2F cofactors [Cytoplasm] may activate E2F3_alone [Cytoplasm]
2. E2F cofactors [Cytoplasm] may activate E2F1_alone [Cytoplasm]
3. E2F cofactors [Cytoplasm] may activate E2F2_alone [Cytoplasm]
4. E2F3_alone [Cytoplasm] activates ATM gene [Gene compartment] (PMID 12527885)
5. E2F3_alone [Cytoplasm] activates BIRC5 gene [Gene compartment] (PMID 15271987)
6. E2F3_alone [Cytoplasm] => BUB1 gene [Gene compartment] (uncertain step; PMID 15574595)
7. E2F3_alone [Cytoplasm] activates CyclinA2 gene [Gene compartment] (PMID 15510213, 10733529)
8. E2F3_alone [Cytoplasm] activates CyclinB1 gene [Gene compartment] (PMID 15510213)
9. E2F3_alone [Cytoplasm] => CyclinB2 gene [Gene compartment] (uncertain step; PMID 15574595)
10. E2F3_alone [Cytoplasm] activates CyclinD3 gene [Gene compartment] (ANNOTATION:CCND3 induced by E2F3a,; PMID 12611887)
11. E2F3_alone [Cytoplasm] activates CyclinE gene [Gene compartment] (PMID 8618861, 10733529)
12. E2F3_alone [Cytoplasm] => CyclinE1 gene [Gene compartment] (uncertain step; PMID 15014447)
13. E2F3_alone [Cytoplasm] activates CDK1 gene [Gene compartment] (PMID 15510213, 10733529)
14. E2F3_alone [Cytoplasm] activates CDC6 gene [Gene compartment] (PMID 10733529, 10766737)
15. E2F3_alone [Cytoplasm] => CDC20 gene [Gene compartment] (uncertain step; PMID 15574595)
16. E2F3_alone [Cytoplasm] inhibits CDC25A gene [Gene compartment] (PMID 15210709)
17. E2F3_alone [Cytoplasm] activates p21CIP1 gene [Gene compartment] (PMID 10030670)
18. E2F3_alone [Cytoplasm] activates CDT1 gene [Gene compartment] (PMID 14990995)
19. E2F3_alone [Cytoplasm] activates CNAP1 gene [Gene compartment] (PMID 16144839)
20. E2F3_alone [Cytoplasm] activates DHFR gene [Gene compartment] (PMID 10733529, 15014447)
21. E2F3_alone [Cytoplasm] activates E2F1 gene [Gene compartment] (PMID 10766737, 14576826)
22. E2F3_alone [Cytoplasm] activates EED gene [Gene compartment] (PMID 14532106)
23. E2F3_alone [Cytoplasm] activates EZH2 gene [Gene compartment] (PMID 14532106)
24. E2F3_alone [Cytoplasm] => GAB2 gene [Gene compartment] (uncertain step; PMID 15574337)
25. E2F3_alone [Cytoplasm] activates GMNN gene [Gene compartment] (PMID 14990995)
26. E2F3_alone [Cytoplasm] => KPNA2 gene [Gene compartment] (uncertain step; PMID 15574595)
27. E2F3_alone [Cytoplasm] => MCM6 gene [Gene compartment] (uncertain step; PMID 11799067)
28. E2F3_alone [Cytoplasm] activates MCM7 gene [Gene compartment] (PMID 14990995)
29. E2F3_alone [Cytoplasm] activates MELK gene [Gene compartment] (PMID 16144839)
30. E2F3_alone [Cytoplasm] activates MYBL2 gene [Gene compartment] (PMID 10766737, 10733529, 8760872)
31. E2F3_alone [Cytoplasm] => MYC gene [Gene compartment] (uncertain step; PMID 11564866)
32. E2F3_alone [Cytoplasm] activates MYCN gene [Gene compartment] (PMID 12438307)
33. E2F3_alone [Cytoplasm] activates NPAT gene [Gene compartment] (PMID 12665581)
34. E2F3_alone [Cytoplasm] activates p14ARF gene [Gene compartment] (ANNOTATION:p14 ARF repressed by E2F3b,; PMID 15177020, 15175242)
35. E2F3_alone [Cytoplasm] activates PCNA gene [Gene compartment] (PMID 15510213)
36. E2F3_alone [Cytoplasm] activates p68 gene [Gene compartment] (PMID 15574595, 12748276)
37. E2F3_alone [Cytoplasm] activates PPARG gene [Gene compartment] (PMID 12110166)
38. E2F3_alone [Cytoplasm] activates PPP1R13B gene [Gene compartment] (PMID 15731768)
39. E2F3_alone [Cytoplasm] => RBL1 gene [Gene compartment] (uncertain step; PMID 10766737)
40. E2F3_alone [Cytoplasm] => RRM1 gene [Gene compartment] (uncertain step; PMID 15014447)
41. E2F3_alone [Cytoplasm] activates RRM2 gene [Gene compartment] (PMID 10733529, 1501447)
42. E2F3_alone [Cytoplasm] activates miR-17-92 gene [Gene compartment] (PMID 17135268)
43. E2F3_alone [Cytoplasm] activates POLA gene [Gene compartment] (PMID 12748276, 15574595)
44. E2F3_alone [Cytoplasm] activates MCM8 gene [Gene compartment] (PMID 16325355)
45. E2F3_alone [Cytoplasm] activates TP53BP2 gene [Gene compartment] (PMID 15731768)
46. E2F3_alone [Cytoplasm] activates TYMS gene [Gene compartment] (PMID 15574595, 10733529)
47. E2F3_alone [Cytoplasm] activates UXT gene [Gene compartment] (PMID 12909625)
48. E2F3_alone [Cytoplasm] activates CDCA4 gene [Gene compartment] (PMID 16984923)
49. E2F3_alone [Cytoplasm] activates CDCA7 gene [Gene compartment] (PMID 16580749)
50. E2F3_alone [Cytoplasm] activates TERT gene [Gene compartment] (PMID 12368233)
51. E2F3_alone [Cytoplasm] activates DBF4 gene [Gene compartment] (PMID 16512785)
52. E2F3_alone [Cytoplasm] inhibits p73 gene [Gene compartment]
53. E2F3_alone [Cytoplasm] activates TK1 gene [Gene compartment] (PMID 10733529, 15014447)
54. E2F1_alone [Cytoplasm] activates ACTG1 gene [Gene compartment] (PMID 15897325)
55. E2F1_alone [Cytoplasm] activates ACTN4 gene [Gene compartment] (PMID 15897325)
56. E2F1_alone [Cytoplasm] activates APAF1 gene [Gene compartment] (PMID 12149244)
57. E2F1_alone [Cytoplasm] activates DBF4 gene [Gene compartment] (PMID 12015319)
58. E2F1_alone [Cytoplasm] activates ATM gene [Gene compartment] (PMID 12527885)
59. E2F1_alone [Cytoplasm] activates ATP5J gene [Gene compartment] (PMID 15897325)
60. E2F1_alone [Cytoplasm] => AURKB gene [Gene compartment] (uncertain step; PMID 15033491)
61. E2F1_alone [Cytoplasm] activates AXIN2 gene [Gene compartment] (PMID 15572025, 15766563)
62. E2F1_alone [Cytoplasm] activates BBC3 gene [Gene compartment] (PMID 14684737)
63. E2F1_alone [Cytoplasm] activates BCL2 gene [Gene compartment] (PMID 11559537, 11704823)
64. E2F1_alone [Cytoplasm] activates BCL2L11 gene [Gene compartment] (PMID 14684737)
65. E2F1_alone [Cytoplasm] activates BIRC5 gene [Gene compartment] (PMID 15271987)
66. E2F1_alone [Cytoplasm] => BRCA1 gene [Gene compartment] (uncertain step; PMID 12909625)
67. E2F1_alone [Cytoplasm] activates Caspase3 gene [Gene compartment] (PMID 12389032)
68. E2F1_alone [Cytoplasm] activates Caspase7 gene [Gene compartment] (PMID 12389032)
69. E2F1_alone [Cytoplasm] activates Caspase8 gene [Gene compartment] (PMID 12389032)
70. E2F1_alone [Cytoplasm] activates Caspase9 gene [Gene compartment] (PMID 12389032)
71. E2F1_alone [Cytoplasm] => CBX5 gene [Gene compartment] (uncertain step; PMID 12909625)
72. E2F1_alone [Cytoplasm] activates CyclinA2 gene [Gene compartment] (PMID 15510213)
73. E2F1_alone [Cytoplasm] activates CyclinB1 gene [Gene compartment] (PMID 15510213)
74. E2F1_alone [Cytoplasm] activates CyclinD3 gene [Gene compartment] (PMID 12611887)
75. E2F1_alone [Cytoplasm] activates CyclinE gene [Gene compartment] (PMID 8618861)
76. E2F1_alone [Cytoplasm] activates CDK1 gene [Gene compartment] (PMID 15510213)
77. E2F1_alone [Cytoplasm] activates CDC6 gene [Gene compartment] (PMID 10766737)
78. E2F1_alone [Cytoplasm] activates CDC25A gene [Gene compartment] (PMID 15210709)
79. E2F1_alone [Cytoplasm] activates p21CIP1 gene [Gene compartment] (PMID 10030670)
80. E2F1_alone [Cytoplasm] activates p18INK4C gene [Gene compartment] (PMID 12077144)
81. E2F1_alone [Cytoplasm] activates CDT1 gene [Gene compartment] (PMID 14990995)
82. E2F1_alone [Cytoplasm] activates carboxylesterase gene [Gene compartment]
83. E2F1_alone [Cytoplasm] activates CHEK2 gene [Gene compartment] (PMID 12909625, 15706352)
84. E2F1_alone [Cytoplasm] activates CNAP1 gene [Gene compartment] (PMID 16144839)
85. E2F1_alone [Cytoplasm] activates COX4I1 gene [Gene compartment] (PMID 15304485)
86. E2F1_alone [Cytoplasm] activates CSDA gene [Gene compartment] (PMID 15313206)
87. E2F1_alone [Cytoplasm] activates CYC1 gene [Gene compartment] (PMID 10998368)
88. E2F1_alone [Cytoplasm] => DDX11 gene [Gene compartment] (uncertain step; PMID 12909625)
89. E2F1_alone [Cytoplasm] activates DHFR gene [Gene compartment] (PMID 11564866, 8441401)
90. E2F1_alone [Cytoplasm] inhibits DIRAS3 gene [Gene compartment] (PMID 16158053)
91. E2F1_alone [Cytoplasm] activates DNMT1 gene [Gene compartment] (PMID 15867357)
92. E2F1_alone [Cytoplasm] => E2F1 gene [Gene compartment] (uncertain step; PMID 10766737, 14576826)
93. E2F1_alone [Cytoplasm] => E2F2 gene [Gene compartment] (uncertain step; PMID 15014447)
94. E2F1_alone [Cytoplasm] activates E2F6 gene [Gene compartment] (PMID 16107498)
95. E2F1_alone [Cytoplasm] activates E2F7 gene [Gene compartment] (PMID 14633988)
96. E2F1_alone [Cytoplasm] activates EED gene [Gene compartment] (PMID 14532106)
97. E2F1_alone [Cytoplasm] activates EIF2AK2 gene [Gene compartment] (PMID 16275992, 12214268)
98. E2F1_alone [Cytoplasm] => EXOSC8 gene [Gene compartment] (uncertain step; PMID 12909625)
99. E2F1_alone [Cytoplasm] activates EZH2 gene [Gene compartment] (PMID 14532106)
100. E2F1_alone [Cytoplasm] activates FGFR2 gene [Gene compartment] (PMID 12944911)
101. E2F1_alone [Cytoplasm] activates FHIT gene [Gene compartment] (PMID 15044096)
102. E2F1_alone [Cytoplasm] inhibits FSHR gene [Gene compartment] (PMID 11883315)
103. E2F1_alone [Cytoplasm] activates GAB2 gene [Gene compartment] (PMID 15574337)
104. E2F1_alone [Cytoplasm] activates GMNN gene [Gene compartment] (PMID 14990995)
105. E2F1_alone [Cytoplasm] activates H19 gene [Gene compartment] (PMID 15985428)
106. E2F1_alone [Cytoplasm] activates HRK gene [Gene compartment] (PMID 14684737)
107. E2F1_alone [Cytoplasm] activates ISYNA1 gene [Gene compartment] (PMID 15464731)
108. E2F1_alone [Cytoplasm] activates JMY gene [Gene compartment] (PMID 15706352)
109. E2F1_alone [Cytoplasm] activates LGALS1 gene [Gene compartment] (PMID 15897325)
110. E2F1_alone [Cytoplasm] activates MCAM gene [Gene compartment] (PMID 15897325)
111. E2F1_alone [Cytoplasm] inhibits MCL1 gene [Gene compartment] (PMID 11857079)
112. E2F1_alone [Cytoplasm] => MCM3 gene [Gene compartment] (uncertain step; PMID 12909625)
113. E2F1_alone [Cytoplasm] activates MCM7 gene [Gene compartment] (PMID 14990995)
114. E2F1_alone [Cytoplasm] activates MCM10 gene [Gene compartment] (PMID 15195143)
115. E2F1_alone [Cytoplasm] activates MELK gene [Gene compartment] (PMID 16144839)
116. E2F1_alone [Cytoplasm] activates MYB gene [Gene compartment] (PMID 8137237, 10567569)
117. E2F1_alone [Cytoplasm] inhibits MYBL2 gene [Gene compartment] (PMID 10766737, 8760872)
118. E2F1_alone [Cytoplasm] activates MYC gene [Gene compartment] (PMID 11564866, 90001421)
119. E2F1_alone [Cytoplasm] activates MYCN gene [Gene compartment] (PMID 12438307)
120. E2F1_alone [Cytoplasm] activates MXD3 gene [Gene compartment] (PMID 12444919)
121. E2F1_alone [Cytoplasm] activates NPAT gene [Gene compartment] (PMID 12665581)
122. E2F1_alone [Cytoplasm] activates p14ARF gene [Gene compartment] (PMID 15175242, 11034215)
123. E2F1_alone [Cytoplasm] activates PCNA gene [Gene compartment] (PMID 15510213)
124. E2F1_alone [Cytoplasm] activates PFKFB gene [Gene compartment] (PMID 12139485)
125. E2F1_alone [Cytoplasm] activates PMAIP1 gene [Gene compartment] (PMID 14684737)
126. E2F1_alone [Cytoplasm] inhibits PNRC2 gene [Gene compartment] (PMID 16181749)
127. E2F1_alone [Cytoplasm] activates PPARG gene [Gene compartment] (PMID 12110166, 15711575)
128. E2F1_alone [Cytoplasm] activates PPP1R13B gene [Gene compartment] (PMID 15731768, 15706352)
129. E2F1_alone [Cytoplasm] activates PTGS2 gene [Gene compartment] (PMID 15867358)
130. E2F1_alone [Cytoplasm] => RAD51AP1 gene [Gene compartment] (uncertain step; PMID 12909625)
131. E2F1_alone [Cytoplasm] => RBBP4 gene [Gene compartment] (uncertain step; PMID 12909625)
132. E2F1_alone [Cytoplasm] => RBBP8 gene [Gene compartment] (uncertain step; PMID 12909625)
133. E2F1_alone [Cytoplasm] activates RBM25 gene [Gene compartment] (PMID 15897325)
134. E2F1_alone [Cytoplasm] activates RPA2 gene [Gene compartment] (PMID 11313881)
135. E2F1_alone [Cytoplasm] activates RPL8 gene [Gene compartment] (PMID 15897325)
136. E2F1_alone [Cytoplasm] activates RPL32 gene [Gene compartment] (PMID 15897325)
137. E2F1_alone [Cytoplasm] activates SERPINE1 gene [Gene compartment]
138. E2F1_alone [Cytoplasm] activates RBL1 gene [Gene compartment] (modulated by E2F1_alone [Cytoplasm]; PMID 10766737, 16135806)
139. E2F1_alone [Cytoplasm] activates p53 gene [Gene compartment] (PMID 12625370)
140. E2F1_alone [Cytoplasm] activates SNRPE gene [Gene compartment] (PMID 15897325)
141. E2F1_alone [Cytoplasm] activates TK1 gene [Gene compartment] (PMID 12766778)
142. E2F1_alone [Cytoplasm] activates FOXO1 gene [Gene compartment] (PMID 17482685)
143. E2F1_alone [Cytoplasm] activates MCM8 gene [Gene compartment] (PMID 16325355)
144. E2F1_alone [Cytoplasm] activates DUSP2 gene [Gene compartment] (PMID 17471234)
145. E2F1_alone [Cytoplasm] activates SKP2 gene [Gene compartment] (PMID 16331253)
146. E2F1_alone [Cytoplasm] activates TERT gene [Gene compartment] (PMID 12368233)
147. E2F1_alone [Cytoplasm] activates p73 gene [Gene compartment] (PMID 11937641, 15210709)
148. E2F1_alone [Cytoplasm] activates UDG1A gene [Gene compartment] (PMID 15590326)
149. E2F1_alone [Cytoplasm] activates PLAU gene [Gene compartment] (PMID 10688648)
150. E2F1_alone [Cytoplasm] activates NRP1 gene [Gene compartment] (PMID 17178835)
151. E2F1_alone [Cytoplasm] activates p27KIP1 gene [Gene compartment] (PMID 15713665)
152. E2F1_alone [Cytoplasm] activates RRM2 gene [Gene compartment] (PMID 10733529, 14688249, 15574595)
153. E2F1_alone [Cytoplasm] activates FOXO3 gene [Gene compartment] (PMID 17482685)
154. E2F1_alone [Cytoplasm] activates SIVA1 gene [Gene compartment] (PMID 15105421)
155. E2F1_alone [Cytoplasm] inhibits SNX19 gene [Gene compartment] (PMID 11564866)
156. E2F1_alone [Cytoplasm] activates SSR4 gene [Gene compartment] (PMID 15897325)
157. E2F1_alone [Cytoplasm] activates SUZ12 gene [Gene compartment] (PMID 11564866)
158. E2F1_alone [Cytoplasm] activates STMN1 gene [Gene compartment] (PMID 12446714)
159. E2F1_alone [Cytoplasm] activates THEM2 gene [Gene compartment] (PMID 15897325)
160. E2F1_alone [Cytoplasm] activates TP53INP1 gene [Gene compartment] (PMID 15706352)
161. E2F1_alone [Cytoplasm] activates TP53BP2 gene [Gene compartment] (PMID 15731768, 15706352)
162. E2F1_alone [Cytoplasm] activates TOPBP1 gene [Gene compartment] (PMID 15195143)
163. E2F1_alone [Cytoplasm] activates TOP2A gene [Gene compartment] (PMID 12838312)
164. E2F1_alone [Cytoplasm] activates UBB gene [Gene compartment] (PMID 15897325)
165. E2F1_alone [Cytoplasm] activates UHRF1 gene [Gene compartment] (PMID 12838312, 15361834)
166. E2F1_alone [Cytoplasm] activates WWOX gene [Gene compartment] (PMID 15044096)
167. E2F1_alone [Cytoplasm] activates ZNF451 gene [Gene compartment] (PMID 12909625)
168. E2F1_alone [Cytoplasm] activates UXT gene [Gene compartment] (PMID 12909625)
169. E2F1_alone [Cytoplasm] activates BMI1 gene [Gene compartment] (PMID 16582100)
170. E2F1_alone [Cytoplasm] activates CDCA4 gene [Gene compartment] (PMID 16984923)
171. E2F1_alone [Cytoplasm] activates CDCA7 gene [Gene compartment] (PMID 16580749)
172. E2F1_alone [Cytoplasm] activates PURALPHA gene [Gene compartment] (PMID 16741925)
173. E2F1_alone [Cytoplasm] activates POLA gene [Gene compartment] (PMID 15014447)
174. E2F1_alone [Cytoplasm] activates E2F8 gene [Gene compartment] (PMID 16179649)
175. E2F2_alone [Cytoplasm] activates RBL1 gene [Gene compartment] (PMID 10766737)
176. E2F2_alone [Cytoplasm] activates BCL2 gene [Gene compartment] (PMID 11559537)
177. E2F2_alone [Cytoplasm] activates BIRC5 gene [Gene compartment] (PMID 15271987)
178. E2F2_alone [Cytoplasm] activates CyclinA2 gene [Gene compartment] (PMID 15510213)
179. E2F2_alone [Cytoplasm] activates CyclinB1 gene [Gene compartment] (PMID 15510213)
180. E2F2_alone [Cytoplasm] activates CyclinD3 gene [Gene compartment] (PMID 12611887)
181. E2F2_alone [Cytoplasm] activates CyclinE gene [Gene compartment] (PMID 8618861)
182. E2F2_alone [Cytoplasm] activates CDK1 gene [Gene compartment] (PMID 15510213)
183. E2F2_alone [Cytoplasm] activates CDC6 gene [Gene compartment] (PMID 10766737)
184. E2F2_alone [Cytoplasm] activates p18INK4C gene [Gene compartment] (PMID 12077144)
185. E2F2_alone [Cytoplasm] activates CDT1 gene [Gene compartment] (PMID 14990995)
186. E2F2_alone [Cytoplasm] activates CNAP1 gene [Gene compartment] (PMID 16144839)
187. E2F2_alone [Cytoplasm] => DHFR gene [Gene compartment] (uncertain step; PMID 11564866)
188. E2F2_alone [Cytoplasm] activates E2F1 gene [Gene compartment] (PMID 10766737)
189. E2F2_alone [Cytoplasm] => ECE1 gene [Gene compartment] (uncertain step; PMID 12566389)
190. E2F2_alone [Cytoplasm] => ECE1 gene [Gene compartment] (uncertain step; PMID 14597855)
191. E2F2_alone [Cytoplasm] activates EED gene [Gene compartment] (PMID 14532106)
192. E2F2_alone [Cytoplasm] activates EZH2 gene [Gene compartment] (PMID 14532106)
193. E2F2_alone [Cytoplasm] => GAB2 gene [Gene compartment] (uncertain step; PMID 15574337)
194. E2F2_alone [Cytoplasm] activates GMNN gene [Gene compartment] (PMID 14990995)
195. E2F2_alone [Cytoplasm] activates MCM7 gene [Gene compartment] (PMID 14990995)
196. E2F2_alone [Cytoplasm] activates MELK gene [Gene compartment] (PMID 16144839)
197. E2F2_alone [Cytoplasm] => MYBL2 gene [Gene compartment] (uncertain step; PMID 10766737)
198. E2F2_alone [Cytoplasm] => MYC gene [Gene compartment] (uncertain step; PMID 11564866)
199. E2F2_alone [Cytoplasm] activates MYCN gene [Gene compartment] (PMID 12438307)
200. E2F2_alone [Cytoplasm] activates NPAT gene [Gene compartment] (PMID 12665581)
201. E2F2_alone [Cytoplasm] activates p14ARF gene [Gene compartment] (PMID 11883935)
202. E2F2_alone [Cytoplasm] activates PCNA gene [Gene compartment] (PMID 15510213)
203. E2F2_alone [Cytoplasm] activates PPP1R13B gene [Gene compartment] (PMID 15731768)
204. E2F2_alone [Cytoplasm] activates ECE1 gene [Gene compartment]
205. E2F2_alone [Cytoplasm] activates MCM8 gene [Gene compartment] (PMID 16325355)
206. E2F2_alone [Cytoplasm] activates TP53BP2 gene [Gene compartment] (PMID 15731768)
207. E2F2_alone [Cytoplasm] activates UXT gene [Gene compartment] (PMID 12909625)
208. E2F2_alone [Cytoplasm] activates CDCA4 gene [Gene compartment] (PMID 16984923)
209. E2F2_alone [Cytoplasm] activates CDCA7 gene [Gene compartment] (PMID 16580749)
210. E2F2_alone [Cytoplasm] activates TERT gene [Gene compartment] (PMID 12368233)
211. E2F4 cofactors [Cytoplasm] may activate E2F4 [Nucleus]
212. E2F4 [Nucleus] => E2F4 [Cytoplasm] (transport; Relatively low nuclear levels of E2F4 is maintained by efficient CRM1-dependent nuclear export. E2F-5 is exported from the nucleus through leptomycin B-sensitive, CRM1-mediated transport, through a region corresponding to amino acid residues 130-154.; PMID 11158323, 12089160, 15536069)
213. E2F4 [Nucleus] => ACR gene [Gene compartment] (uncertain step; PMID 15782160)
214. E2F4 [Nucleus] inhibits ATM gene [Gene compartment] (PMID 16135806)
215. E2F4 [Nucleus] => AURKB gene [Gene compartment] (uncertain step; PMID 15033491)
216. E2F4 [Nucleus] => BARD1 gene [Gene compartment] (uncertain step; PMID 11799067)
217. E2F4 [Nucleus] activates BCL2 gene [Gene compartment] (PMID 11559537)
218. E2F4 [Nucleus] inhibits BIRC5 gene [Gene compartment] (PMID 15271987)
219. E2F4 [Nucleus] => BRCA1 gene [Gene compartment] (uncertain step; PMID 12909625)
220. E2F4 [Nucleus] => BTRC gene [Gene compartment] (uncertain step; PMID 15782160)
221. E2F4 [Nucleus] => BUB1 gene [Gene compartment] (uncertain step; PMID 15574595)
222. E2F4 [Nucleus] => CBX5 gene [Gene compartment] (uncertain step; PMID 12909625)
223. E2F4 [Nucleus] inhibits CyclinA2 gene [Gene compartment] (PMID 15510213, 10766737)
224. E2F4 [Nucleus] inhibits CyclinB1 gene [Gene compartment] (PMID 15510213)
225. E2F4 [Nucleus] => CyclinB2 gene [Gene compartment] (uncertain step; PMID 15574595)
226. E2F4 [Nucleus] inhibits CDK1 gene [Gene compartment] (PMID 15510213, 16135806)
227. E2F4 [Nucleus] inhibits CDC6 gene [Gene compartment] (PMID 10766737)
228. E2F4 [Nucleus] => CDC20 gene [Gene compartment] (uncertain step; PMID 15574595)
229. E2F4 [Nucleus] => CDC25A gene [Gene compartment] (uncertain step; PMID 11799067)
230. E2F4 [Nucleus] => p18INK4C gene [Gene compartment] (uncertain step; PMID 12077144)
231. E2F4 [Nucleus] activates CDT1 gene [Gene compartment] (PMID 14990995, 16144839)
232. E2F4 [Nucleus] => CHEK1 gene [Gene compartment] (uncertain step; PMID 11799067)
233. E2F4 [Nucleus] => CHEK2 gene [Gene compartment] (uncertain step; PMID 12909625)
234. E2F4 [Nucleus] inhibits CLSPN gene [Gene compartment] (PMID 16135806)
235. E2F4 [Nucleus] inhibits CSTF1 gene [Gene compartment] (PMID 16135806)
236. E2F4 [Nucleus] => CSTF3 gene [Gene compartment] (uncertain step; PMID 15782160)
237. E2F4 [Nucleus] => DDX11 gene [Gene compartment] (uncertain step; PMID 12909625)
238. E2F4 [Nucleus] => DHFR gene [Gene compartment] (uncertain step; PMID 11564866)
239. E2F4 [Nucleus] inhibits DIRAS3 gene [Gene compartment] (PMID 16158053)
240. E2F4 [Nucleus] => DRF1 gene [Gene compartment] (uncertain step; PMID 15782160)
241. E2F4 [Nucleus] => E2F1 gene [Gene compartment] (uncertain step; PMID 10766737, 14576826)
242. E2F4 [Nucleus] => E2F7 gene [Gene compartment] (uncertain step; PMID 14633988)
243. E2F4 [Nucleus] inhibits EED gene [Gene compartment] (PMID 14532106)
244. E2F4 [Nucleus] inhibits ESR1 gene [Gene compartment] (PMID 12789259)
245. E2F4 [Nucleus] inhibits CDT1 gene [Gene compartment] (PMID 16144839, 14990995)
246. E2F4 [Nucleus] => EXOSC8 gene [Gene compartment] (uncertain step; PMID 12909625)
247. E2F4 [Nucleus] inhibits EZH2 gene [Gene compartment] (PMID 14532106)
248. E2F4 [Nucleus] inhibits FBXO5 gene [Gene compartment] (PMID 16135806)
249. E2F4 [Nucleus] inhibits FGFR1 gene [Gene compartment] (PMID 15580623)
250. E2F4 [Nucleus] activates GMNN gene [Gene compartment] (PMID 14990995)
251. E2F4 [Nucleus] => HOXA3 gene [Gene compartment] (uncertain step; PMID 15782160)
252. E2F4 [Nucleus] => JPH2 gene [Gene compartment] (uncertain step; PMID 15782160)
253. E2F4 [Nucleus] inhibits KNTC2 gene [Gene compartment] (PMID 16135806)
254. E2F4 [Nucleus] => KPNA2 gene [Gene compartment] (uncertain step; PMID 15574595)
255. E2F4 [Nucleus] => MAD2 gene [Gene compartment] (uncertain step)
256. E2F4 [Nucleus] => MCM3 gene [Gene compartment] (uncertain step; PMID 12909625)
257. E2F4 [Nucleus] => MCM5 gene [Gene compartment] (uncertain step; PMID 11799067)
258. E2F4 [Nucleus] => MCM6 gene [Gene compartment] (uncertain step; PMID 11799067)
259. E2F4 [Nucleus] activates MCM7 gene [Gene compartment] (PMID 14990995)
260. E2F4 [Nucleus] inhibits MCM10 gene [Gene compartment] (PMID 15195143)
261. E2F4 [Nucleus] => METAP2 gene [Gene compartment] (uncertain step; PMID 15782160)
262. E2F4 [Nucleus] => MLH1 gene [Gene compartment] (uncertain step; PMID 11799067)
263. E2F4 [Nucleus] => MRPL27 gene [Gene compartment] (uncertain step; PMID 16135806)
264. E2F4 [Nucleus] => MSH2 gene [Gene compartment] (uncertain step; PMID 11799067)
265. E2F4 [Nucleus] inhibits MTHFD1 gene [Gene compartment] (PMID 16135806)
266. E2F4 [Nucleus] inhibits MYBL2 gene [Gene compartment] (PMID 10766737, 8760872)
267. E2F4 [Nucleus] inhibits MYC gene [Gene compartment] (PMID 11564866, 12150994)
268. E2F4 [Nucleus] => MYCN gene [Gene compartment] (uncertain step; PMID 12438307)
269. E2F4 [Nucleus] inhibits NEK2 gene [Gene compartment] (PMID 16135806)
270. E2F4 [Nucleus] inhibits NPAT gene [Gene compartment] (PMID 12665581)
271. E2F4 [Nucleus] => p14ARF gene [Gene compartment] (uncertain step; PMID 12766778)
272. E2F4 [Nucleus] => PBK gene [Gene compartment] (uncertain step; PMID 15782160)
273. E2F4 [Nucleus] inhibits PCNA gene [Gene compartment] (PMID 15510213)
274. E2F4 [Nucleus] inhibits PFKFB gene [Gene compartment] (PMID 12139485)
275. E2F4 [Nucleus] inhibits PLK1 gene [Gene compartment] (PMID 15510213)
276. E2F4 [Nucleus] inhibits p68 gene [Gene compartment] (PMID 15574595)
277. E2F4 [Nucleus] inhibits POLA gene [Gene compartment] (PMID 16135806, 15574595)
278. E2F4 [Nucleus] inhibits PPARG gene [Gene compartment] (PMID 12110166, 15711575)
279. E2F4 [Nucleus] => PRKDC gene [Gene compartment] (uncertain step; PMID 16135806)
280. E2F4 [Nucleus] => PSMA4 gene [Gene compartment] (uncertain step; PMID 15782160)
281. E2F4 [Nucleus] => RAD51AP1 gene [Gene compartment] (uncertain step; PMID 12909625)
282. E2F4 [Nucleus] => RAD54L gene [Gene compartment] (uncertain step; PMID 15782160)
283. E2F4 [Nucleus] => RBBP4 gene [Gene compartment] (uncertain step; PMID 12909625)
284. E2F4 [Nucleus] => RBBP8 gene [Gene compartment] (uncertain step; PMID 12909625)
285. E2F4 [Nucleus] inhibits RBL1 gene [Gene compartment] (PMID 10766737, 16135806)
286. E2F4 [Nucleus] => RFC5 gene [Gene compartment] (uncertain step; PMID 16135806)
287. E2F4 [Nucleus] inhibits RQCD1 gene [Gene compartment] (PMID 16135806)
288. E2F4 [Nucleus] inhibits RRM1 gene [Gene compartment] (PMID 15574595)
289. E2F4 [Nucleus] inhibits RRM2 gene [Gene compartment] (PMID 14688249)
290. E2F4 [Nucleus] => TP53INP1 gene [Gene compartment] (uncertain step; PMID 16135806)
291. E2F4 [Nucleus] activates MCM8 gene [Gene compartment] (PMID 16325355)
292. E2F4 [Nucleus] activates SLC3A2 gene [Gene compartment]
293. E2F4 [Nucleus] activates SLC25A14 gene [Gene compartment] (PMID 16135806)
294. E2F4 [Nucleus] activates SOAT2 gene [Gene compartment] (PMID 15782160)
295. E2F4 [Nucleus] activates SPAG7 gene [Gene compartment] (PMID 12909625)
296. E2F4 [Nucleus] activates SRPR gene [Gene compartment] (PMID 16135806)
297. E2F4 [Nucleus] inhibits STMN1 gene [Gene compartment] (PMID 12446714)
298. E2F4 [Nucleus] inhibits TOPBP1 gene [Gene compartment] (PMID 15195143)
299. E2F4 [Nucleus] activates TOP2A gene [Gene compartment] (PMID 11799067)
300. E2F4 [Nucleus] activates TRIM55 gene [Gene compartment] (PMID 15782160)
301. E2F4 [Nucleus] inhibits TYMS gene [Gene compartment] (PMID 15574595)
302. E2F4 [Nucleus] activates ZNF83 gene [Gene compartment]
303. E2F4 [Nucleus] activates ZNF451 gene [Gene compartment] (PMID 12909625)
304. E2F4 [Nucleus] activates UXT gene [Gene compartment] (PMID 12909625)
305. E2F4 [Nucleus] activates CDCA4 gene [Gene compartment] (PMID 16984923)
306. E2F4 [Nucleus] activates CDCA7 gene [Gene compartment] (PMID 16580749)
307. E2F4 [Nucleus] activates TERT gene [Gene compartment] (PMID 12368233)
308. E2F4 [Nucleus] inhibits UDG1A gene [Gene compartment]
309. E2F4 [Nucleus] inhibits TK1 gene [Gene compartment] (PMID 15574595)
310. E2F4 [Nucleus] activates E2F8 gene [Gene compartment] (PMID 16179649)
311. E2F4 [Nucleus] inhibits p73 gene [Gene compartment]
312. DP2 [Cytoplasm] + E2F4 [Cytoplasm] => E2F4/DP2 (E2F4:DP2) [Cytoplasm] (association)
313. p130 [Cytoplasm] + E2F4/DP2 (E2F4:DP2) [Cytoplasm] => p130*/E2F4/DP2 (p130:E2F4:DP2) [Cytoplasm] (association)
314. p130*/E2F4/DP2 (p130:E2F4:DP2) [Cytoplasm] => p130*/E2F4/DP2 (p130:E2F4:DP2) [Nucleus] (transport; E2F4 does not possess the NLS (nuclear localisation signal). Translocation in the nucleus only when bound to DP2 and/or p130/p107. Located in the nucleus only during G0 and G1.; PMID 9372959, 11959842)
315. p130*/E2F4/DP2 (p130:E2F4:DP2) [Nucleus] + HDAC1:SIN3B [Nucleus] + SUV39H1 [Nucleus] => p130:E2F4:HDAC1:DP2:SUV39H1:SIN3B [Nucleus] (association; HDAC1 and Sin3B associate to the promoteurs via E2F4 and p130/p107 HDAC1 and SUV39H1 associate to the promoteurs via E2F4 and p130/p107; PMID 11959842, 15769944)
316. p130:E2F4:HDAC1:DP2:SUV39H1:SIN3B [Nucleus] => SUV39H1:DP2:HDAC1:E2F4:p130 {phosphorylated}:SIN3B [Nucleus] (catalysed by cyclin E1*/CDK2 (CyclinE:CDK2 {phosphorylated at Thr160}) [Nucleus], cyclin D1*/CDK6/CDKN1B (CyclinD:CDK6 {phosphorylated at Thr}:p27KIP1) [Nucleus], cyclin D1*/CDK4/CDKN1B (CyclinD:CDK4 {phosphorylated at Thr172}:p27KIP1) [Nucleus], cyclin D1*/CDK6/CDKN1A (CyclinD:CDK6:p21CIP1) [Nucleus], cyclin D1*/CDK4/CDKN1A (CyclinD:CDK4:p21CIP1) [Nucleus]; PMID 12006580)
317. SUV39H1:DP2:HDAC1:E2F4:p130 {phosphorylated}:SIN3B [Nucleus] => HDAC1 [Nucleus] + p130 {phosphorylated} [Nucleus] + SIN3B [Nucleus] + SUV39H1 [Nucleus] + E2F4/DP2 (E2F4:DP2) [Nucleus] (dissociation; PMID 12006580, 15769944)
318. E2F4/DP2 (E2F4:DP2) [Nucleus] + p107 [Nucleus] => p107*/E2F4/DP2 (p107:E2F4:DP2) [Nucleus] (association; PMID 15231644)
319. p107*/E2F4/DP2 (p107:E2F4:DP2) [Nucleus] => p107*/E2F4/DP2 (p107 {phosphorylated}:E2F4:DP2) [Nucleus] (catalysed by cyclin D1*/CDK6/CDKN1B (CyclinD:CDK6 {phosphorylated at Thr}:p27KIP1) [Nucleus], cyclin D1*/CDK4/CDKN1B (CyclinD:CDK4 {phosphorylated at Thr172}:p27KIP1) [Nucleus], cyclin D1*/CDK4/CDKN1A (CyclinD:CDK4:p21CIP1) [Nucleus], cyclin D1*/CDK6/CDKN1A (CyclinD:CDK6:p21CIP1) [Nucleus]; PMID 12006580)
320. p107*/E2F4/DP2 (p107 {phosphorylated}:E2F4:DP2) [Nucleus] => p107 {phosphorylated} [Nucleus] + DP2 [Nucleus] + E2F4 [Nucleus] (dissociation)
321. DP2 [Nucleus] => DP2 [Cytoplasm] (transport)
322. E2F6 [Cytoplasm] + DP2 [Cytoplasm] => E2F6/DP2 (E2F6:DP2) [Cytoplasm] (association)
323. E2F6/DP2 (E2F6:DP2) [Cytoplasm] => E2F6/DP2 (E2F6:DP2) [Nucleus] (transport)
324. RYBP/RING1/BMI1/ MEL-18/PHC1 (RYBP:RING1:MEL-18:PHC1:BMI1) [Nucleus] + E2F6/DP2 (E2F6:DP2) [Nucleus] => RYBP/RING1/MEL-18*/ PHC1/BMI1*/E2F6/DP2 (RYBP:RING1:MEL-18:PHC1:BMI1:E2F6:DP2) [Nucleus] (association; PMID 11171983)
325. SUV39H1 [Nucleus] + pRB*/E2F1/DP1*/SWI/SNF/HDAC1 (RB1:E2F1:DP1:BAF250:HDAC1) [Nucleus] => SWI/SNF*/HDAC1/SUV39H1/ pRB*/E2F1/DP1 (BAF250:HDAC1:SUV39H1:RB1:DP1:E2F1) [Nucleus] (association; PMID 11533237, 11484059, 15126619, 11420729, 15838516)
326. HP1gamma [Nucleus] + SWI/SNF*/HDAC1/SUV39H1/ pRB*/E2F1/DP1 (BAF250:HDAC1:SUV39H1:RB1:DP1:E2F1) [Nucleus] => pRB*/E2F1/DP1*/SWI/SNF/ HDAC1/SUV39H1/HP1gamma (RB1:DP1:BAF250:HDAC1:SUV39H1:HP1gamma:E2F1) [Nucleus] (association; The recruitment of SUV39H1 allows that of HP1; PMID 11484059, 15126619, 11420729, 15838516)
327. pRB*/E2F1/DP1*/SWI/SNF/ HDAC1/SUV39H1/HP1gamma (RB1:DP1:BAF250:HDAC1:SUV39H1:HP1gamma:E2F1) [Nucleus] => SUV39H1/ HP1gamma (SUV39H1:HP1gamma) [Nucleus] + pRB*/E2F1/DP1*/SWI/SNF/HDAC1 (RB1:E2F1:DP1:BAF250:HDAC1) [Nucleus] (dissociation; Once the process of methylation has started, pRB is detached from the DNA. OR phosphorylation of RB destroy its binding with SUV39H1; PMID 15126619, 11533237)
328. pRB*/E2F1/DP1*/SWI/SNF/HDAC1 (RB1:E2F1:DP1:BAF250:HDAC1) [Nucleus] => pRB*/E2F1/DP1*/SWI/SNF/HDAC1 (RB1 {phosphorylated}:DP1:BAF250:HDAC1:E2F1) [Nucleus] (catalysed by cyclin C*/CDK3 (CyclinC:CDK3) [Nucleus]; Induce the G0 to G1 transition: phosphorylated pocket proteins stop repressing ribosomal RNA and tRNA gene expression.; PMID 15838516)
329. pRB*/E2F1/DP1*/SWI/SNF/HDAC1 (RB1 {phosphorylated}:DP1:BAF250:HDAC1:E2F1) [Nucleus] => HDAC1 [Nucleus] + pRB*/E2F1/DP1*/SWI/SNF (RB1 {phosphorylated}:DP1:BAF250:E2F1) [Nucleus] (dissociation; catalysed by cyclin D1*/CDK4/CDKN1B (CyclinD:CDK4 {phosphorylated at Thr172}:p27KIP1) [Nucleus], cyclin D1*/CDK6/CDKN1B (CyclinD:CDK6 {phosphorylated at Thr}:p27KIP1) [Nucleus], cyclin D1*/CDK4/CDKN1A (CyclinD:CDK4:p21CIP1) [Nucleus], cyclin D1*/CDK6/CDKN1A (CyclinD:CDK6:p21CIP1) [Nucleus]; Phosphorylation of pRB dissociation of HDAC1 (during the G1 to S transition); PMID 9315635, 10778858, 11520855, 7736585, 9425340, 9190208)
330. pRB*/E2F1/DP1*/SWI/SNF (RB1 {phosphorylated}:DP1:BAF250:E2F1) [Nucleus] => pRB*/E2F1/DP1 (RB1 {phosphorylated}:DP1:E2F1) [Nucleus] + BAF250 {phosphorylated} [Nucleus] (uncertain step; catalysed by cyclin E1*/CDK2 (CyclinE:CDK2 {phosphorylated at Thr160}) [Nucleus]; pRB phosphorylation Brg1 phosphorylation Brg1 (in the SWI/SNF complex) and pRB are phosphorylated, simultaneously with the complex dissociation. Phosphorylation of pRB Phosphorylation of Brg1 (SWI/SNF complex); PMID 9315635, 12006580, 11420722)
331. pRB*/E2F1/DP1 (RB1 {phosphorylated}:DP1:E2F1) [Nucleus] => RB1 {phosphorylated} [Nucleus] + E2F1/DP1 (DP1:E2F1) [Nucleus] (dissociation; PMID 8380224, 9315635, 10773440)
332. E2F1/DP1 (DP1:E2F1) [Nucleus] => E2F1/DP1 (E2F1 {acetylated at Lys}:DP1) [Nucleus] (catalysed by p300 [Nucleus], CBP [Nucleus], PCAF [Nucleus]; Acetylation of E2F1 (or activators E2Fs) on 3 lysine residues by PCAF increases its DNA-binding activity, stabilizes the protein and stimulates its transactivation potentiel. Stabilisation of E2F1 by acetylation of Lys-117, Lys-120 and Lys-125 by PCAF and, to a lesser extent, p300 acetyltransferases. Acetylated lysines on E2F1 are conserved and acetylated on E2F2 and E2F3. Acetylation by p300/CBP.; PMID 15126619, 15123636, 10753885)
333. RB1 [Nucleus] + E2F1/DP1 (DP1:E2F1) [Nucleus] => pRB*/E2F1/DP1 (RB1:DP1:E2F1) [Nucleus] (association)
334. PCAF [Nucleus] + E2F1/DP1 (E2F1 {acetylated at Lys}:DP1) [Nucleus] => E2F1/DP1*/PCAF (DP1:PCAF:E2F1 {acetylated at Lys}) [Nucleus] (association)
335. E2F1/DP1 (E2F1 {acetylated at Lys}:DP1) [Nucleus] => E2F1/DP1 (DP1:E2F1) [Nucleus] (catalysed by HDAC1 [Nucleus]; PMID 10753885)
336. E2F1/DP1*/PCAF (DP1:PCAF:E2F1 {acetylated at Lys}) [Nucleus] => E2F1/DP1*/PCAF (DP1 {phosphorylated}:PCAF:E2F1 {phosphorylated, acetylated at Lys}) [Nucleus] (catalysed by cyclin A2*/CDK2 (CDK2 {phosphorylated at Thr160}:CyclinA) [Nucleus]; Phosphorylation of E2F1 leads to the end of transcription stimulation. Phosphorylation of DP-1 induce the diminution of the binding of E2F to the DNA (leading to the end of its activation). Phosphorylation of both DP-1 and E2F1 Phosphorylation of E2F-1, 2, 3a and 3b by cyclin A/CDK2 induce E2F degradation. Phosphorylation of E2F1 on Ser-375 increases its binding affinity for pRb.; PMID 15840440, 15133492, 9556498, 15123636, 16135794, 11980909, 16213134)
337. E2F1/DP1*/PCAF (DP1:PCAF:E2F1 {acetylated at Lys}) [Nucleus] => PCAF [Nucleus] + E2F1/DP1 (E2F1 {acetylated at Lys, phosphorylated at Ser364}:DP1) [Nucleus] (dissociation; catalysed by CHEK2 {phosphorylated at Thr68} [Nucleus], CHEK2 [Nucleus]; Protein stabilized by phosphorylation.; PMID 15838517, 15140942)
338. E2F1/DP1*/PCAF (DP1:PCAF:E2F1 {acetylated at Lys}) [Nucleus] => E2F1/DP1 (DP1:E2F1 {acetylated at Lys, phosphorylated at Ser31}) [Nucleus] + PCAF [Nucleus] (dissociation; catalysed by ATM {phosphorylated at Ser 1981} [Nucleus], ATR [Nucleus]; Upon DNA damage, E2F is stabilized by ATM phosphorylation. 14-3-3 tau mediates E2F1 stabilization. 14-3-3 tau interacts with ATM-phosphorylated E2F1 during DNA damage and inhibits E2F1 ubiquitination. 14-3-3 tau is also required for expression and induction of E2F1 apoptotic targets, such as p73, Apaf-1, and caspases, during DNA damage.; PMID 15838517, 15140942, 15494392)